# methylenetetrahydrofolate reductase (NADH)
KEGG ortholog K00297
Symbol: metF, MTHFR
EC: 1.5.1.54

Reactions catalysed
* 5-Methyltetrahydrofolate + NAD+ <=> 5,10-Methylenetetrahydrofolate + NADH + H+ (R07168)

Pathways
* One carbon pool by folate (map00670)
* Carbon fixation pathways in prokaryotes (map00720)
* Metabolic pathways (map01100)
* Microbial metabolism in diverse environments (map01120)
* Carbon metabolism (map01200)

Modules
* Reductive acetyl-CoA pathway (Wood-Ljungdahl pathway) (M00377)

Functional classification
* Enzymes > 1. Oxidoreductases > 1.5  Acting on the CH-NH group of donors > 1.5.1  With NAD+ or NADP+ as acceptor > 1.5.1.54  methylenetetrahydrofolate reductase (NADH)

Genes in model organisms
* Homo sapiens (human): MTHFR
* Arabidopsis thaliana (thale cress): MTHFR2, MTHFR1
* Escherichia coli K-12 MG1655: metF
* Oryza sativa japonica (Japanese rice): 4334554
* Pseudomonas aeruginosa PAO1: metF
* Synechocystis sp. PCC 6803: slr2141

Cross-references
* COG: COG0685
* GO: 0106312

References
* Sheppard CA et al. Purification and properties of NADH-dependent 5, 10-methylenetetrahydrofolate reductase (MetF) from Escherichia coli. J Bacteriol 181:718-25 (1999) PMID:9922232
* Roje S et al. Isolation, characterization, and functional expression of cDNAs encoding NADH-dependent methylenetetrahydrofolate reductase from higher plants. J Biol Chem 274:36089-96 (1999) doi:10.1074/jbc.274.51.36089
